Reaction: ATP + D-Alanine + Poly(ribitol phosphate) <-> Diphosphate + AMP + O-D-Alanyl-poly(ribitol phosphate) (SABIO-RK)